MNXR174087: dolichyl phosphate N-acetylglucosaminyltransferase

Reaction: UDP (MNXM1102128) + Dolichyl N-acetyl-alpha-D-glucosaminyl phosphate (MNXM738366) = UDP-N-acetyl-alpha-D-glucosamine (MNXM1104529) + C80 dolichol phosphate (MNXM731232)
Not balanced or not checked.
Compounds:
- UDP (MNXM1102128; chebi:58223), C9H11N2O12P2, charge -3, SMILES O=C1C=CN([C@@H]2O[C@H](COP(=O)([O-])OP(=O)([O-])[O-])[C@@H](O)[C@H]2O)C(=O)N1
- Dolichyl N-acetyl-alpha-D-glucosaminyl phosphate (MNXM738366; seedM:cpd12587)
- UDP-N-acetyl-alpha-D-glucosamine (MNXM1104529; chebi:57705), C17H25N3O17P2, charge -2, SMILES CC(=O)N[C@H]1[C@@H](OP(=O)([O-])OP(=O)([O-])OC[C@H]2O[C@@H](N3C=CC(=O)NC3=O)[C@H](O)[C@@H]2O)O[C@H](CO)[C@@H](O)[C@@H]1O
- C80 dolichol phosphate (MNXM731232; metacycM:CPD-17833), C80H131O4P, charge -2, SMILES CC(C)=CCC/C(C)=C/CC/C(C)=C/CC/C(C)=C\CC/C(C)=C\CC/C(C)=C\CC/C(C)=C\CC/C(C)=C\CC/C(C)=C\CC/C(C)=C\CC/C(C)=C\CC/C(C)=C\CC/C(C)=C\CC/C(C)=C\CC/C(C)=C\CCC(C)CCOP(=O)([O-])[O-]
EC numbers: 2.4.1.153 (UDP-N-acetylglucosamine--dolichyl-phosphate N-acetylglucosaminyltransferase)

The same reaction in each source database:
- ModelSEED rxn17532 (dolichyl phosphate N-acetylglucosaminyltransferase; 2.4.1.153-RXN.c; UDP-N-acetyl-D-glucosamine:dolichyl-phosphate alpha-N-acetyl-D-glucosaminyltransferase; UDP-N-acetylglucosamine-dolichol phosphate N-acetylglucosaminyltransferase; dolichyl phosphate acetylglucosaminyltransferase; dolichyl-phosphate alpha-N-acetylglucosaminyltransferase; uridine diphosphoacetylglucosamine-dolichol phosphate acetylglucosaminyltransferase): UDP-N-acetylglucosamine + H+ + DOLICHOLP = UDP + Dolichyl N-acetyl-alpha-D-glucosaminyl phosphate
